Sst
Organism: Mus musculus
Protein name: Somatostatin

Receptors in cell-cell communication lists:
- Sstr1 (Somatostatin receptor type 1): listed by Baccin 2020, Cain 2020, CellChatDB v2, CellTalkDB, ConnectomeDB2025, LIANA mouse consensus, NeuronChatDB, NicheNet v1, OmniPath ligrecextra, Skelly 2018, Yuzwa 2016; SOMATOSTATIN signalling; secreted signaling; KEGG: mmu04080; Neuropeptide; inferred from the human pair; stimulation; secreted ligand; curators' verdict: not expressed; PMID 10433861, 1346068, 9600011, 15333679, 11520208, 9650799, 10598788, 7988476, 9784130, 8769372, 9724791
- Sstr2 (Somatostatin receptor type 2): listed by Baccin 2020, Cain 2020, CellChatDB v2, CellTalkDB, ConnectomeDB2025, LIANA mouse consensus, NeuronChatDB, NicheNet v1, OmniPath ligrecextra, Skelly 2018, Yuzwa 2016; SOMATOSTATIN signalling; secreted signaling; KEGG: mmu04080; Neuropeptide; inferred from the human pair; stimulation; secreted ligand; curators' verdict: not expressed; PMID 10433861, 1346068, 7988476, 8702767, 9652348, 10598788, 15333679, 11520208, 9650799, 9784130, 8769372, 35578016, 36138141, 9724791, 35595746, 35446253, 35739238
- Sstr3 (Somatostatin receptor type 3): listed by Baccin 2020, Cain 2020, CellChatDB v2, CellTalkDB, ConnectomeDB2025, LIANA mouse consensus, NeuronChatDB, NicheNet v1, OmniPath ligrecextra, Skelly 2018, Yuzwa 2016; SOMATOSTATIN signalling; secreted signaling; KEGG: mmu04080; Neuropeptide; inferred from the human pair; stimulation; secreted ligand; curators' verdict: not expressed; PMID 10433861, 1337145, 7988476, 8097479, 9600011, 15333679, 11520208, 9650799, 10598788, 9784130, 8769372, 9724791
- Sstr4 (Somatostatin receptor type 4): listed by Baccin 2020, Cain 2020, CellChatDB v2, CellTalkDB, ConnectomeDB2025, LIANA mouse consensus, NeuronChatDB, NicheNet v1, Skelly 2018, Yuzwa 2016; SOMATOSTATIN signalling; secreted signaling; KEGG: mmu04080; Neuropeptide; inferred from the human pair; secreted ligand; curators' verdict: not expressed; PMID 10433861, 15333679, 35739238, 8769372, 9784130, 9650799, 10598788, 9600011, 7988476, 11520208, 9724791, 8100352
- Sstr5 (Somatostatin receptor type 5): listed by Baccin 2020, Cain 2020, CellChatDB v2, CellTalkDB, ConnectomeDB2025, LIANA mouse consensus, NicheNet v1, OmniPath ligrecextra, Skelly 2018, Yuzwa 2016; SOMATOSTATIN signalling; secreted signaling; KEGG: mmu04080; inferred from the human pair; stimulation; secreted ligand; curators' verdict: not expressed; PMID 10433861, 7908405, 7988476, 9652348, 9600011, 15333679, 11520208, 9650799, 10598788, 9784130, 8769372, 9724791
- Adra2a (Alpha-2A adrenergic receptor): listed by LIANA mouse consensus, NicheNet v1, OmniPath ligrecextra; predicted; PMID 32196115
- Mtnr1a (Melatonin receptor type 1A): listed by LIANA mouse consensus, NicheNet v1, OmniPath ligrecextra; predicted; PMID 32196115
- Grm7 (Metabotropic glutamate receptor 7): listed by LIANA mouse consensus, NicheNet v1; predicted
- A0A0R4J1D6: listed by OmniPath ligrecextra; stimulation; PMID 9600011, 15333679, 10433861, 11520208, 9650799, 10598788, 7988476, 9784130, 8769372, 8100352, 9724791, 35739238
- Ackr3 (Atypical chemokine receptor 3): listed by NicheNet v1; predicted
- Adora1 (Adenosine receptor A1): listed by NicheNet v1; predicted
- Adora3 (Adenosine receptor A3): listed by NicheNet v1; predicted
- Adra2b (Alpha-2B adrenergic receptor): listed by NicheNet v1; predicted
- Adra2c (Alpha-2C adrenergic receptor): listed by NicheNet v1; predicted
- Agtr2 (Type-2 angiotensin II receptor): listed by NicheNet v1; predicted
- Aplnr (Apelin receptor): listed by NicheNet v1; predicted
- Bdkrb1 (B1 bradykinin receptor): listed by NicheNet v1; predicted
- Bdkrb2 (B2 bradykinin receptor): listed by NicheNet v1; predicted
- C3ar1 (C3a anaphylatoxin chemotactic receptor): listed by NicheNet v1; predicted
- C5ar1 (C5a anaphylatoxin chemotactic receptor 1): listed by NicheNet v1; predicted
- Casr (Extracellular calcium-sensing receptor): listed by NicheNet v1; predicted
- Ccr1 (C-C chemokine receptor type 1): listed by NicheNet v1; predicted
- Ccr10 (C-C chemokine receptor type 10): listed by NicheNet v1; predicted
- Ccr2 (C-C chemokine receptor type 2): listed by NicheNet v1; predicted
- Ccr3 (Probable C-C chemokine receptor type 3): listed by NicheNet v1; predicted
- Ccr4 (C-C chemokine receptor type 4): listed by NicheNet v1; predicted
- Ccr5 (C-C chemokine receptor type 5): listed by NicheNet v1; predicted
- Ccr6 (C-C chemokine receptor type 6): listed by NicheNet v1; predicted
- Ccr7 (C-C chemokine receptor type 7): listed by NicheNet v1; predicted
- Ccr8 (C-C chemokine receptor type 8): listed by NicheNet v1; predicted
- Ccr9 (C-C chemokine receptor type 9): listed by NicheNet v1; predicted
- Chrm2 (Muscarinic acetylcholine receptor M2): listed by NicheNet v1; predicted
- Chrm4 (Muscarinic acetylcholine receptor M4): listed by NicheNet v1; predicted
- Cnr1 (Cannabinoid receptor 1): listed by NicheNet v1; predicted
- Cnr2 (Cannabinoid receptor 2): listed by NicheNet v1; predicted
- Cxcr1 (C-X-C chemokine receptor type 1): listed by NicheNet v1; predicted
- Cxcr2 (C-X-C chemokine receptor type 2): listed by NicheNet v1; predicted
- Cxcr3 (C-X-C chemokine receptor type 3): listed by NicheNet v1; predicted
- Cxcr4 (C-X-C chemokine receptor type 4): listed by NicheNet v1; predicted
- Cxcr5 (C-X-C chemokine receptor type 5): listed by NicheNet v1; predicted
- Cxcr6 (C-X-C chemokine receptor type 6): listed by NicheNet v1; predicted
- Drd2 (Dopamine receptor D2): listed by NicheNet v1; predicted
- Drd3 (Dopamine receptor D3): listed by NicheNet v1; predicted
- Drd4 (Dopamine receptor D4): listed by NicheNet v1; predicted
- Fpr1 (N-formyl peptide receptor 1): listed by NicheNet v1; predicted
- Fpr2 (Formyl peptide receptor 2): listed by NicheNet v1; predicted
- G5E8D5: listed by OmniPath ligrecextra; PMID 32196115
- Gabbr1 (Gamma-aminobutyric acid type B receptor subunit 1): listed by NicheNet v1; predicted
- Gabbr2 (Gamma-aminobutyric acid type B receptor subunit 2): listed by NicheNet v1; predicted
- Galr1 (Galanin receptor type 1): listed by NicheNet v1; predicted
- Galr2 (Galanin receptor type 2): listed by NicheNet v1; predicted
- Galr3 (Galanin receptor type 3): listed by NicheNet v1; predicted
- Gper1 (G protein-coupled estrogen receptor 1): listed by NicheNet v1; predicted
- Gpr17 (Uracil nucleotide/cysteinyl leukotriene receptor): listed by NicheNet v1; predicted
- Gpr18 (N-arachidonyl glycine receptor): listed by NicheNet v1; predicted
- Gpr55 (G protein-coupled receptor 55): listed by NicheNet v1; predicted
- Grm2 (Metabotropic glutamate receptor 2): listed by NicheNet v1; predicted
- Grm3 (Metabotropic glutamate receptor 3): listed by NicheNet v1; predicted
- Grm4 (Metabotropic glutamate receptor 4): listed by NicheNet v1; predicted
- Grm6 (Metabotropic glutamate receptor 6): listed by NicheNet v1; predicted
- Grm8 (Metabotropic glutamate receptor 8): listed by NicheNet v1; predicted
- Hcar1 (Hydroxycarboxylic acid receptor 1): listed by NicheNet v1; predicted
- Hcar2 (Hydroxycarboxylic acid receptor 2): listed by NicheNet v1; predicted
- Hrh3 (Histamine H3 receptor): listed by NicheNet v1; predicted
- Hrh4 (Histamine H4 receptor): listed by NicheNet v1; predicted
- Htr1a (5-hydroxytryptamine receptor 1A): listed by NicheNet v1; predicted
- Htr1b (5-hydroxytryptamine receptor 1B): listed by NicheNet v1; predicted
- Htr1d (5-hydroxytryptamine receptor 1D): listed by NicheNet v1; predicted
- Htr1f (5-hydroxytryptamine receptor 1F): listed by NicheNet v1; predicted
- Htr5a (5-hydroxytryptamine receptor 5A): listed by NicheNet v1; predicted
- Lpar1 (Lysophosphatidic acid receptor 1): listed by NicheNet v1; predicted
- Lpar2 (Lysophosphatidic acid receptor 2): listed by NicheNet v1; predicted
- Lpar3 (Lysophosphatidic acid receptor 3): listed by NicheNet v1; predicted
- Lpar5 (Lysophosphatidic acid receptor 5): listed by NicheNet v1; predicted
- Mchr1 (Melanin-concentrating hormone receptor 1): listed by NicheNet v1; predicted
- Mtnr1b (Melatonin receptor type 1B): listed by NicheNet v1; predicted
- Nmur1 (Neuromedin-U receptor 1): listed by NicheNet v1; predicted
- Nmur2 (Neuromedin-U receptor 2): listed by NicheNet v1; predicted
- Npbwr1 (Neuropeptides B/W receptor type 1): listed by NicheNet v1; predicted
- Npy1r (Neuropeptide Y receptor type 1): listed by NicheNet v1; predicted
- Npy2r (Neuropeptide Y receptor type 2): listed by NicheNet v1; predicted
- Npy4r (Neuropeptide Y receptor type 4): listed by NicheNet v1; predicted
- Npy5r (Neuropeptide Y receptor type 5): listed by NicheNet v1; predicted
- Oprd1 (Delta-type opioid receptor): listed by NicheNet v1; predicted
- Oprk1 (Kappa-type opioid receptor): listed by NicheNet v1; predicted
- Oprl1 (Nociceptin receptor): listed by NicheNet v1; predicted
- Oprm1 (Mu-type opioid receptor): listed by NicheNet v1; predicted
- Oxgr1 (2-oxoglutarate receptor 1): listed by NicheNet v1; predicted
- P2ry12 (P2Y purinoceptor 12): listed by NicheNet v1; predicted
- P2ry13 (P2Y purinoceptor 13): listed by NicheNet v1; predicted
- P2ry14 (P2Y purinoceptor 14): listed by NicheNet v1; predicted
- P2ry4 (P2Y purinoceptor 4): listed by NicheNet v1; predicted
- Ptgdr2 (Prostaglandin D2 receptor 2): listed by NicheNet v1; predicted
- Ptger3 (Prostaglandin E2 receptor EP3 subtype): listed by NicheNet v1; predicted
- Rxfp3 (Relaxin-3 receptor 1): listed by NicheNet v1; predicted
- Rxfp4 (Relaxin-3 receptor 2): listed by NicheNet v1; predicted
- S1pr1 (Sphingosine 1-phosphate receptor 1): listed by NicheNet v1; predicted
- S1pr2 (Sphingosine 1-phosphate receptor 2): listed by NicheNet v1; predicted
- S1pr3 (Sphingosine 1-phosphate receptor 3): listed by NicheNet v1; predicted
- S1pr4 (Sphingosine 1-phosphate receptor 4): listed by NicheNet v1; predicted
- S1pr5 (Sphingosine 1-phosphate receptor 5): listed by NicheNet v1; predicted
- Sucnr1 (Succinate receptor 1): listed by NicheNet v1; predicted
- Tas2r108: listed by NicheNet v1; predicted
- Tas2r114 (Taste receptor type 2 member 114): listed by NicheNet v1; predicted
- Tas2r118: listed by NicheNet v1; predicted
- Tas2r119 (Taste receptor type 2 member 119): listed by NicheNet v1; predicted
- Tas2r120 (Taste receptor type 2 member 120): listed by NicheNet v1; predicted
- Tas2r121: listed by NicheNet v1; predicted
- Tas2r126: listed by NicheNet v1; predicted
- Tas2r130: listed by NicheNet v1; predicted
- Tas2r135 (Taste receptor type 2 member 135): listed by NicheNet v1; predicted
- Tas2r136 (Taste receptor type 2 member 136): listed by NicheNet v1; predicted
- Tas2r137: listed by NicheNet v1; predicted
- Tas2r138: listed by NicheNet v1; predicted
- Tas2r139: listed by NicheNet v1; predicted
- Tas2r140 (Taste receptor type 2 member 140): listed by NicheNet v1; predicted
- Tas2r144: listed by NicheNet v1; predicted